MNXR157660: Galactolipid galactosyltransferase(16:1(9Z)/16:0)

Reaction: 1,2-Diacyl-sn-glycerol(18:1(9Z)/16:2(9Z,12Z)) + Digalactosyl-diacylglycerol(16:1(9Z)/16:0) = 1,2-Diacyl-3-O-galactosyl-sn-glycerol(16:1(9Z)/16:0) + 1,2-Diacyl-3-O-galactosyl-sn-glycerol(18:1(9Z)/16:2(9Z,12Z))
Not balanced or not checked.
Compounds:
- 1,2-Diacyl-sn-glycerol(18:1(9Z)/16:2(9Z,12Z)) (MNXM1091542; biggM:12dgr1819Z162n4)
- Digalactosyl-diacylglycerol(16:1(9Z)/16:0) (MNXM1092839; biggM:dgdg1619Z160)
- 1,2-Diacyl-3-O-galactosyl-sn-glycerol(16:1(9Z)/16:0) (MNXM1093366; biggM:mgdg1619Z160)
- 1,2-Diacyl-3-O-galactosyl-sn-glycerol(18:1(9Z)/16:2(9Z,12Z)) (MNXM1093374; biggM:mgdg1819Z162n4)

The same reaction in each source database:
- BiGG GGGT_HDE_PALM_11_h (Galactolipid galactosyltransferase(16:1(9Z)/16:0)): Digalactosyl-diacylglycerol(16:1(9Z)/16:0) + 1,2-Diacyl-sn-glycerol(18:1(9Z)/16:2(9Z,12Z)) = 1,2-Diacyl-3-O-galactosyl-sn-glycerol(16:1(9Z)/16:0) + 1,2-Diacyl-3-O-galactosyl-sn-glycerol(18:1(9Z)/16:2(9Z,12Z))
